Pentanoyl-CoA (cpd00660) in ModelSEED biochemistry

formula C26H40N7O17P3S, charge -4, mass 848.0; SMILES CCCCC(=O)SCCNC(=O)CCNC(=O)[C@H](O)C(C)(C)COP(=O)([O-])OP(=O)([O-])OC[C@H]1O[C@@H](n2cnc3c(N)ncnc32)[C@H](O)[C@@H]1OP(=O)([O-])[O-]; InChIKey RXUATCUKICAIOA-ZMHDXICWSA-J

Synonyms: 3'-phosphonatoadenosine 5'-(3-{(3R)-3-hydroxy-2,2-dimethyl-4-oxo-4-[(3-oxo-3-{[2-(pentanoylsulfanyl)ethyl]amino}propyl)amino]butyl} diphosphate); S-valeryl-CoA(4-); S-valeryl-coenzyme A(4-); Valeryl-coenzyme A; n-valeryl-CoA; pentanoyl-CoA tetraanion; pentanoyl-coenzyme A(4-); valeryl-CoA

KEGG C00888; MetaCyc PENTANOYLCOA-CPD; ChEBI 57389; BiGG ptcoa

Formed in:
- CoA + H+ + 3-Propylmalate <=> H2O + Glyoxalate + Pentanoyl-CoA (rxn02178, EC 2.3.3.12)
- ATP + CoA + Valerate <=> PPi + AMP + Pentanoyl-CoA (rxn12287)
- NAD + CoA + pentanal <=> NADH + H+ + Pentanoyl-CoA (rxn52198)
Consumed in:
- FAD + Pentanoyl-CoA <=> FADH2 + trans-pent-2-enoyl-coa (rxn12286)
- Acetate + Pentanoyl-CoA <=> Acetyl-CoA + Valerate (rxn45006)
- H2O + Glyoxalate + Pentanoyl-CoA <=> CoA + H+ + 3-propylmalate (rxn48910)
- H+ + Pentanoyl-CoA + Malonyl-acyl-carrierprotein- <=> CoA + CO2 + 3-oxoheptanoyl-[ACP] (rxn51515)
- H+ + Pentanoyl-CoA + oxidized [electron-transfer flavoprotein] <=> Pent-2-enoyl-CoA + Reduced electron-transferring flavoprotein (rxn51735)
- H2O + Pentanoyl-CoA => CoA + H+ + Valerate (rxn53815)
- O2 + Pentanoyl-CoA => H2O2 + Pent-2-enoyl-CoA (rxn56045)
- Pentanoyl-CoA + L-seryl-[protein] <=> CoA + O-pentanoyl-L-seryl-[protein] (rxn56501)
- Propionyl-CoA + Pentanoyl-CoA <=> CoA + 3-oxo-2-propylpentanoyl-CoA (rxn57379)
- Cholesterol + Pentanoyl-CoA <=> CoA + cholesteryl pentanoate (rxn58986)
- Pentanoyl-CoA + ETF-Oxidized <=> Pent-2-enoyl-CoA + ETF-Reduced (rxn59137)